Pathway figure: Regulation of Vascular Permeability by Sphingosine 1-Phosphate
Paper: Regulation of Vascular Permeability by Sphingosine 1-Phosphate. Lichun Wang, et al. Microvasc Res. ;77(1):39-45. PMC2693384, F2
Text mining of the figure suggests these Homo sapiens genes: APC, RAC1, PAK1, CAD, GIT2

Caption: Binding of S1P to the SIP1 receptor stimulates the Gi-dependent recruitment of PI3 kinase, Tiam1 and Rac1 to lipid rafts (CEM), which serves to activate Rac1 in a Gi-PI3K-Tiam1 dependent manner. In addition, S1P induces an increase in intracellular Ca2+ concentration via a Gi-PLC pathway with additional activation of Rac1. After the activation of Rac1, S1P induces a series of profound events including adherens junction and tight junction assembly, cytoskeletal reorganization, and formation of focal adhesions that combine to enhance vascular barrier function. Furthermore, the transactivation of S1P1signaling by other barrier enhancing agents is recently recognized as a common mechanism for promoting endothelial barrier function. TJ, tight junction; AJ, adherens junction; S1P, Sphingosine-1-phosphate; SIP1, Sphingosine-1-phosphate receptor 1; PI3K, Phosphoinositide 3-kinase; Tiam 1, T-lymphoma invasion and metastasis gene 1; Rac1, Rho family of GTPase Rac1; PAK1, p21-activated protein kinase 1; LIMK, LIM kinase; PLC, Phospholipase C; ZO-1, Zona occluden protein-1; nmMLCK, non-muscle myosin light chain kinase; VE-Cad, Vascular endothelial cadherin; a-Cat, a-Catenin; ß-Cat, ß-Catenin; Vin, Vinculin; Pax, Paxillin; FAK, focal adhesion kinase; GIT2, G protein-coupled receptor kinase interactor-1; ECM, Extracellular matrix; APC, Activated protein C; LMW-HA, high molecule weight hyaluronan.
